Plant PTI-ETI Signaling Model (SBML model, repository nahisaho/aira_experiments)

Integrated plant innate immunity model: PTI and ETI signaling pathways.
Includes receptor binding, MAPK cascade, SA/JA crosstalk, and transcriptional regulation.
Designed for CellDesigner visualization and COPASI simulation.

Compartments: Apoplast (size 1); Plasma Membrane (size 1); Cytoplasm (size 1); Nucleus (size 1); Chloroplast (size 1)

Species
- flg22 [Apoplast]: initial 10
- FLS2 [Plasma Membrane]: initial 5
- BAK1 [Plasma Membrane]: initial 3
- FLS2:flg22 [Plasma Membrane]: symbol FLS2_flg22; initial 0
- FLS2:BAK1:flg22 [Plasma Membrane]: symbol FLS2_BAK1_flg22; initial 0
- BIK1 [Plasma Membrane]: initial 2
- BIK1-P [Cytoplasm]: symbol BIK1_P; initial 0
- AvrPita [Cytoplasm]: initial 5
- Pita (NLR) [Cytoplasm]: symbol Pita; initial 4
- Pita-active [Cytoplasm]: symbol Pita_active; initial 0
- MEKK1 (MAPKKK) [Cytoplasm]: symbol MEKK1; initial 1
- MEKK1-P [Cytoplasm]: symbol MEKK1_P; initial 0
- MKK4/5 (MAPKK) [Cytoplasm]: symbol MKK4; initial 1
- MKK4/5-PP [Cytoplasm]: symbol MKK4_PP; initial 0
- MPK3/6 (MAPK) [Cytoplasm]: symbol MPK3; initial 1
- MPK3/6-PP [Cytoplasm]: symbol MPK3_PP; initial 0
- ICS1 [Chloroplast]: initial 0.5
- Salicylic Acid [Cytoplasm]: symbol SA; initial 0.1
- NPR1-oligomer [Cytoplasm]: symbol NPR1_oligomer; initial 1
- NPR1-monomer [Nucleus]: symbol NPR1_monomer; initial 0
- Jasmonic Acid [Cytoplasm]: symbol JA; initial 0.1
- JAZ repressor [Nucleus]: symbol JAZ; initial 1
- COI1 [Nucleus]: initial 0.5
- WRKY33 [Nucleus]: initial 0.01
- WRKY70 [Nucleus]: initial 0.01
- WRKY29 [Nucleus]: initial 0.01
- TGA2/5/6 [Nucleus]: symbol TGA; initial 0.01
- MYC2 [Nucleus]: initial 0.01
- PR1 [Cytoplasm]: initial 0
- PDF1.2 [Cytoplasm]: symbol PDF12; initial 0
- FRK1 [Cytoplasm]: initial 0
- ROS [Apoplast]: initial 0
- RBOHD [Plasma Membrane]: initial 1
- Hypersensitive Response [Cytoplasm]: symbol HR; initial 0

Reactions
1. flg22-FLS2 binding: flg22 [Apoplast] + FLS2 [Plasma Membrane] <=> FLS2:flg22 [Plasma Membrane]
   rate = kon_flg22_FLS2 * flg22 * FLS2 - koff_flg22_FLS2 * FLS2_flg22
2. BAK1 co-receptor recruitment: FLS2:flg22 [Plasma Membrane] + BAK1 [Plasma Membrane] <=> FLS2:BAK1:flg22 [Plasma Membrane]
   rate = kon_BAK1 * FLS2_flg22 * BAK1 - koff_BAK1 * FLS2_BAK1_flg22
3. MEKK1 activation: MEKK1 (MAPKKK) [Cytoplasm] => MEKK1-P [Cytoplasm]
   modifier: FLS2:BAK1:flg22 [Plasma Membrane] (raises the rate)
   rate = Vm_MEKK1 * FLS2_BAK1_flg22 * MEKK1 / (Km_MEKK1 + MEKK1)
4. MKK4/5 activation: MKK4/5 (MAPKK) [Cytoplasm] => MKK4/5-PP [Cytoplasm]
   modifier: MEKK1-P [Cytoplasm] (raises the rate)
   rate = Vm_MKK4 * MEKK1_P * MKK4 / (Km_MKK4 + MKK4)
5. MPK3/6 activation: MPK3/6 (MAPK) [Cytoplasm] => MPK3/6-PP [Cytoplasm]
   modifier: MKK4/5-PP [Cytoplasm] (raises the rate)
   rate = Vm_MPK3 * MKK4_PP * MPK3 / (Km_MPK3 + MPK3)
6. SA synthesis via ICS1: (nothing) => Salicylic Acid [Cytoplasm]
   modifiers: MPK3/6-PP [Cytoplasm] (raises the rate), Jasmonic Acid [Cytoplasm] (lowers the rate)
   rate = k_SA_synthesis * MPK3_PP / (1 + k_JA_inhibits_SA * JA)
7. NPR1 monomerization: NPR1-oligomer [Cytoplasm] => NPR1-monomer [Nucleus]
   modifier: Salicylic Acid [Cytoplasm] (raises the rate)
   rate = k_NPR1_activation * SA * SA * NPR1_oligomer / (1 + SA * SA)
8. PR1 transcription: (nothing) => PR1 [Cytoplasm]
   modifiers: TGA2/5/6 [Nucleus] (raises the rate), NPR1-monomer [Nucleus] (raises the rate)
   rate = 0.8 * TGA * NPR1_monomer / (1 + TGA * NPR1_monomer)
9. ROS burst via RBOHD: (nothing) => ROS [Apoplast]
   modifiers: BIK1-P [Cytoplasm] (raises the rate), RBOHD [Plasma Membrane] (raises the rate)
   rate = 0.8 * BIK1_P * RBOHD

Parameters
kon_flg22_FLS2 = 0.01; koff_flg22_FLS2 = 0.001; kon_BAK1 = 0.005; koff_BAK1 = 0.0005; kcat_BIK1 = 0.02; Vm_MEKK1 = 1; Km_MEKK1 = 0.5; Vm_MKK4 = 0.8; Km_MKK4 = 0.5; Vm_MPK3 = 0.6; Km_MPK3 = 0.5; Vp_MEKK1 = 0.3
Vp_MKK4 = 0.3; Vp_MPK3 = 0.3; k_SA_synthesis = 0.4; k_SA_degradation = 0.05; k_JA_synthesis = 0.2; k_JA_degradation = 0.05; k_SA_inhibits_JA = 2; k_JA_inhibits_SA = 2; k_NPR1_activation = 0.5; k_NPR1_degradation = 0.1